== Catabolism of galactitol (Gat) and the ketoses D-tagatose (Tag) in enteric bacteria (ref.1):========

Catabolism starts with transport into the cells and concomitant phosphorylation through three enzyme II complexes or PTSs in which the three domains IIA, IIB, and IIC are either fused, or present as independent polypeptides as indicated. While IIGat requires the histidine protein HPr to accept the phosphate from the protein kinase enzyme I, IITag and IIFru have their own pseudo-HPr domain fused to the corresponding IIA-domains (TPr and FPr, respectively). The inactive IIBrsquo domain of IIFru is not present in IITag. The galactitol-PTS generates galactitol 1-phosphate (Gat1P), which is converted by a soluble dehydrogenase (GatD) to D-tagatose 6-phosphate (Tag6P); the normal phosphofructokinase PfkA (gene pfkA) in turn converts the latter into D-tagatose 1,6-bisphosphate (TagBP). This intermediate is hydrolyzed by the heterodimeric aldolase GatYZ to glyceraldehyde-phosphate (GAP) and dihydroxyacetone-phosphate (DHAP). The D-tagatose PTS generates D-tagatose 1-phosphate (Tag1P) which is converted by a Tag1P kinase (TagK) into TagBP. The tagatose pathway is analogous to that for fructose degradation via the kinase FruK and the aldolase FbaA

The gat operon in E. coli encodes a complete galactitol pathway, while the gat gene clusters in some other species (Salmonella enterica subsp. enterica serovar Typhi and Salmonella typhimurium) are interrupted by three additional tag genes - tagK, tagH and tagT.
The gat-tag genes are arranged in two operons. Both operons are controlled by the repressor GatR (encoded by gatR), and thus form a regulon. The new regulon now encodes two complete pathways for galactitol and D-tagatose degradation (Ref.1).
Degradation of both carbohydrates starts with transport into the cells and concomitant phosphorylation through three enzyme II complexes or PTSs in which the three domains IIA, IIB, and IIC are either fused, or present as independent polypeptides.
While IIGat requires the histidine protein HPr to accept the phosphate from the protein kinase enzyme I, IITag has it's own pseudo-HPr domain fused to the corresponding IIA-domains (TPr) - protein encoded by gene tagH.

*****Functional variants: **********************

1.0 - complete pathway for galactitol degradation;

1.x - some genes missed from the pathway for galactitol degradation;

2.0 - two complete pathways for galactitol and D-tagatose degradation (insertion of the tag genes into the gat-cluster);

2.x- some genes missed from the pathway for D-tagatose degradation

*****Two D-tagatose 1,6-bisphosphate (TagBP)-specific aldolases:*************

Escherichia coli, Salmonella enterica, Klebsiella pneumoniae and Klebsiella oxytoca were found to contain two D-tagatose 1,6-bisphosphate (TagBP)-specific aldolases (Ref.2) involved in catabolism of galactitol (genes gatY and gatZ) and of N-acetyl-galactosamine and D-galactosamine (genes kbaY and kbaZ, also called agaY and agaZ).
The two aldolases were closely related (53.8% identical amino acids) and could substitute for each other in vivo. The catalytic subunits GatY or KbaY alone were sufficient to show aldolase activity. Although substantially shorter than other aldolases (285 amino acids, instead of 358 and 349 amino acids), these subunits contained most or all of the residues that have been identified as essential in substrate/product recognition and catalysis for class II aldolases. In contrast to these, both aldolases required subunits GatZ or KbaZ (420 amino acids) for full activity and for good in vivo and in vitro stability. The Z subunits alone did not show any aldolase activity. Close relatives of these new TagBP aldolases were found in several gram-negative and gram-positive bacteria.


**** Diagram:***************

The galactitol-PTS generates galactitol 1-phosphate (Gat1P), which is converted by a soluble dehydrogenase (GatD) to D-tagatose 6-phosphate (Tag6P); the normal phosphofructokinase PfkA (gene pfkA) in turn converts the latter into D-tagatose 1,6-bisphosphate (TagBP). This intermediate is hydrolyzed by the heterodimeric aldolase GatYZ to glyceraldehyde-phosphate (GAP) and dihydroxyacetone-phosphate (DHAP).

The D-tagatose PTS generates D-tagatose 1-phosphate (Tag1P) which is converted by a Tag1P kinase (TagK) into TagBP.


======REFERENCES===================

1. Shakeri-Garakani A, Brinkkotter A, Schmid K, Turgut S, Lengeler JW. The genes and enzymes for the catabolism of galactitol, D-tagatose, and related carbohydrates in Klebsiella oxytoca M5a1 and other enteric bacteria display convergent evolution. Mol Genet Genomics. 2004 Jul;271(6):717-28. Epub 2004 Jun 15. PMID: 15257457.

2. Brinkkötter A, Shakeri-Garakani A, Lengeler JW (2002) New class II D-tagatose-bisphosphate aldolases from enteric bacteria. Arch Microbiol 177:410–419.

3. Nobelmann B, Lengeler JW. Molecular analysis of the gat genes from Escherichia coli and of their roles in galactitol transport and metabolism.J Bacteriol. 1996 Dec;178(23):6790-5.PMID: 8955298.

4. Miallau L, Hunter WN, McSweeney SM, Leonard GA. Structures of Staphylococcus aureus D-tagatose-6-phosphate kinase implicate domain motions in specificity and mechanism.
J Biol Chem. 2007 Jul 6;282(27):19948-57. PMID: 17459874

Literature:
The genes and enzymes for the catabolism of galactitol, D-tagatose, and related carbohydrates in Klebsiella oxytoca M5a1 and other enteric bacteria display convergent evolution. Shakeri-Garakani A Molecular genetics and genomics : MGG 2004 Jul, PMID 15257457
Molecular analysis of the gat genes from Escherichia coli and of their roles in galactitol transport and metabolism. Nobelmann B Journal of bacteriology 1996 Dec, PMID 8955298
Structures of Staphylococcus aureus D-tagatose-6-phosphate kinase implicate domain motions in specificity and mechanism. Miallau L The Journal of biological chemistry 2007 Jul 6, PMID 17459874

These are the curators' notes on the SEED subsystem D-Tagatose and Galactitol Utilization.